octane,reduced-rubredoxin:oxygen 1-oxidoreductase
KEGG reaction R02879

Equation:
Octane + 2 Reduced rubredoxin + Oxygen + 2 H+ <=> 1-Octanol + 2 Oxidized rubredoxin + H2O

Compounds:
- H2O (C00001, H2O)
- Oxygen (C00007, O2)
- H+ (C00080, H)
- Reduced rubredoxin (C00340)
- Oxidized rubredoxin (C00435)
- 1-Octanol (C00756, C8H18O)
- Octane (C01387, C8H18)

Substrate-product pairs:
- 1-Octanol / Octane (RC00797)

Enzymes:
- alkane 1-monooxygenase (EC 1.14.15.3)

Comment:
- Oxidized rubredoxin is re-reduced by NAD(P)H (see R02000, R02002)

Cross-references:
- RHEA: 19344
